MNXR202005: reaction in the MetaNetX namespace

Reaction: acetyl-CoA (MNXM1104266) + 6 malonyl-CoA (MNXM1106093) + 4 H(+) (MNXM1) = 6 CO2 (MNXM13) + 2-(2,4-dihydroxy-6-oxidobenzoyl)-5-hydroxy-3-methylbenzenolate (MNXM147368) + 7 CoA (MNXM727276) + H2O (WATER)
Mass and charge balanced.
Compounds:
- acetyl-CoA (MNXM1104266; chebi:57288), C23H34N7O17P3S, charge -4, SMILES CC(=O)SCCNC(=O)CCNC(=O)[C@H](O)C(C)(C)COP(=O)([O-])OP(=O)([O-])OC[C@H]1O[C@@H](N2C=NC3=C2N=CN=C3N)[C@H](O)[C@@H]1OP(=O)([O-])[O-]
- malonyl-CoA (MNXM1106093; chebi:57384), C24H33N7O19P3S, charge -5, SMILES CC(C)(COP(=O)([O-])OP(=O)([O-])OC[C@H]1O[C@@H](N2C=NC3=C2N=CN=C3N)[C@H](O)[C@@H]1OP(=O)([O-])[O-])[C@@H](O)C(=O)NCCC(=O)NCCSC(=O)CC(=O)[O-]
- H(+) (MNXM1; mnx:PROTON), H, charge 1, SMILES [H+]
- CO2 (MNXM13; chebi:16526), CO2, charge 0, SMILES O=C=O
- 2-(2,4-dihydroxy-6-oxidobenzoyl)-5-hydroxy-3-methylbenzenolate (MNXM147368; chebi:193062), C14H10O6, charge -2, SMILES CC1=C(C(=O)C2=C(O)C=C(O)C=C2[O-])C([O-])=CC(O)=C1
- CoA (MNXM727276; chebi:57287), C21H32N7O16P3S, charge -4, SMILES CC(C)(COP(=O)([O-])OP(=O)([O-])OC[C@H]1O[C@@H](N2C=NC3=C2N=CN=C3N)[C@H](O)[C@@H]1OP(=O)([O-])[O-])[C@@H](O)C(=O)NCCC(=O)NCCS
- H2O (WATER; mnx:WATER), H2O, charge 0, SMILES [H]O[H]

The same reaction in each source database:
- Rhea 73915: 6 malonyl-CoA + acetyl-CoA + 4 H(+) = 2-(2,4-dihydroxy-6-oxidobenzoyl)-5-hydroxy-3-methylbenzenolate + 6 CO2 + 7 CoA + H2O
